Organisms with evidence: Silene latifolia, Silene latifolia
Source: PlantCyc 17.0

Reactions in order:
1. isovitexin + UDP-L-arabinose => isovitexin 2''-O-arabinoside + UDP + H+ (EC 2.4.1)
   no enzyme is linked to this step in the database
2. UDP-α-D-galactose + isovitexin 2''-O-arabinoside => isovitexin 2''-O-arabinosyl 7-O-galactoside + UDP (EC 2.4.1)
   no enzyme is linked to this step in the database
3. UDP-α-D-glucose + isovitexin => H+ + isovitexin 2''-O-β-D-glucoside + UDP (EC 2.4.1.106)
   enzyme: isovitexin β-glucosyltransferase [Silene latifolia], gene not recorded
4. isovitexin 2''-O-β-D-glucoside + UDP-α-D-galactose => isovitexin 2''-O-β-D-glucosyl 7-O-galactoside + UDP (EC 2.4.1)
   no enzyme is linked to this step in the database
5. isovitexin + UDP-α-D-xylose => isovitexin-7-O-xyloside + UDP (EC 2.4.1)
   enzyme: isovitexin 7- O-xylosyltrantferase [Silene latifolia], gene not recorded
6. isovitexin-7-O-xyloside + UDP-L-arabinose => isovitexin 7-O-xylosyl 2''-O-arabinoside + UDP + H+ (EC 2.4.1)
   no enzyme is linked to this step in the database
7. UDP-α-D-glucose + isovitexin => isovitexin 7-O-glucoside + UDP (EC 2.4.1)
   enzyme: isovitexin 7-O-glucosyltransferase [Silene latifolia], gene not recorded
8. isovitexin 7-O-glucoside + UDP-β-L-rhamnose => H+ + isovitexin-7-O-glucosyl-2''O-rhamnoside + UDP (EC 2.4.1)
   enzyme: isovitexin 2"-O-rhamnoside 7-O-glucosyltransferase [Silene latifolia], gene not recorded
9. isovitexin + UDP-α-D-galactose => isovitexin 7-O-galactoside + UDP (EC 2.4.1)
   no enzyme is linked to this step in the database
10. isovitexin + UDP-β-L-rhamnose => H+ + isovitexin 2''-O-rhamnoside + UDP (EC 2.4.1)
   no enzyme is linked to this step in the database

This is the pathway isovitexin glycosides biosynthesis

Identifier: PWY-6024
Pathway class: Flavone Biosynthesis
Expected taxonomic range: Viridiplantae
References: PMID 4718037, 5082803, 4817531, 16137727, 11130659, 12224601, 18645020

Summary:
Flavonoids (C15 compounds consisting of two aromatic rings linked by a C3 unit) are highly diverse class of plant secondary metabolites (with about 9000 compounds have been identified so far [PMID 16137727]. They exhibit a wide range of biological functions in higher plants such as UV protection, flower coloration, and antimicrobial activity [PMID 11130659]. They also exhibit antioxidant and anticancer properties [PMID 12224601] [PMID 18645020]. Flavones Flavones are a class of flavonoid synthesized from flavanones as the direct biosynthetical precursor. Flavone formation in various tissues of a wide range of higher and lower plant species is catalyzed by the flavone synthase belong to the plant cytochrome P450 superfamily [PMID 18645020]. The flavones can be classified into several subgroups based on (i) hydroxylation, (ii) O-methylation, (iii) C-methylation, (iv) isoprenylation, or (v) methylenedioxy substitutions. Isovitexin is 6-C-glucosylated apigenin (6-C-glucosylapigenin). position with glucose or xylose is also reported. In some is further glycosylated.
